alpha-D-Glucosylpoly(glycerol phosphate) (cpd12563) in ModelSEED biochemistry

formula C27H48O31P3R, charge -4, mass 486.0; SMILES *OCC(COP(=O)([O-])OCC(COP(=O)([O-])OCC(COP(=O)([O-])[O-])O[C@H]1O[C@H](CO)[C@@H](O)[C@H](O)[C@H]1O)O[C@H]1O[C@H](CO)[C@@H](O)[C@H](O)[C@H]1O)O[C@H]1O[C@H](CO)[C@@H](O)[C@H](O)[C@H]1O

Synonyms: alpha-D-glucosylpoly (glycerol phosphate); o-(alpha-D-glucosyl)-polyglycerol phosphate

KEGG C04508; MetaCyc ALPHA-D-GLUCOSYLPOLYGLYCEROL-PHOSPHATE

Formed in:
- UDP-glucose + (Glycerophosphate)n <=> UDP + alpha-D-Glucosylpoly(glycerol phosphate) (rxn06565, EC 2.4.1.52)
- (Glycerophosphate)n + UDP-GLUCOSE <=> UDP + alpha-D-Glucosylpoly(glycerol phosphate) (rxn17604, EC 2.4.1.52)